Ethylene biosynthesis via S-adenosyl-L-methionine in Brassica juncea (Indian mustard) (Sinapis juncea)

Class: Alkene biosynthesis

Sub-pathway: ethylene from S-adenosyl-L-methionine
Step 2 of 2: 1-aminocyclopropane-1-carboxylate oxidase, gene ACO, UniProt Q09052, EC 1.14.17.4
  1-aminocyclopropane-1-carboxylate + L-ascorbate + O2 = ethene + L-dehydroascorbate + hydrogen cyanide + CO2 + 2 H2O [RHEA:23640]
  Cofactors: Fe cation
